S-(4-bromophenyl)-L-cysteine:2-oxoglutarate aminotransferase
KEGG reaction R04338

## Equation
S-(4-Bromophenyl)-L-cysteine + 2-Oxoglutarate <=> 3-[(4-Bromophenyl)sulfanyl]-2-oxopropanoate + L-Glutamate

## Compounds
L-Glutamate (C00025, C5H9NO4)
2-Oxoglutarate (C00026, C5H6O5)
S-(4-Bromophenyl)-L-cysteine (C03900, C9H10BrNO2S)
3-[(4-Bromophenyl)sulfanyl]-2-oxopropanoate (C04264, C9H7BrO3S)

## Substrate-product pairs
L-Glutamate / 2-Oxoglutarate (RC00006)
S-(4-Bromophenyl)-L-cysteine / 3-[(4-Bromophenyl)sulfanyl]-2-oxopropanoate (RC00006)

## Enzymes
cysteine-conjugate transaminase (EC 2.6.1.75)

## Cross-references
RHEA: 13488
